Peptidylarginine deiminase 2 promotes T helper 17-like T cell activation and activated T cell-autonomous death (ACAD) through an endoplasmic reticulum stress and autophagy coupling mechanism
Peptidylarginine deiminase 2 promotes T helper 17-like T cell activation and activated T cell-autonomous death (ACAD) through an endoplasmic reticulum stress and autophagy coupling mechanism. Yi-Fang Yang, et al. Cell Mol Biol Lett. 2022;27:19. PMC8903576, F11

Simplified model illustrating how the overexpression of PADI2 could induce endoplasmic reticulum (ER) stress and autophagy. When PADI2 is activated or overexpressed, citrullination and accumulation of cellular proteins occur, resulting in ER stress and induces UPR signaling via activation of the PERK/eIF2α pathway, as well as the production of ROS to induce autophagy. Additionally, PADI2 stimulates the activation of Th17-like T cells and the production of pro-inflammatory cytokines such as IL-6, IL-17, IL-21, and IL-22, ultimately resulting in the ACAD

Automatic matches of the figure's words to Homo sapiens gene names (unchecked): MTOR, LAMP1, EIF2A, ATF4, STAT3, BAX
Automatic matches of the figure's words to Mus musculus gene names (unchecked): Mtor, Eif2a, Atf4, Stat3, Bax
